A compound

Properties:
Formula: C4H9NO3
Exact mass: 119.0582
Mol weight: 119.12

Reactions:
3-Hydroxy-L-glutamate <=> this compound + CO2 (R04135, EC 4.1.1.16)

This compound is 4-Amino-3-hydroxybutanoate.
KEGG compound C03678
Also called: 4-Amino-3-hydroxybutanoic acid; gamma-Amino-beta-hydroxybutyric acid; GABOB

Comment:
Same as: D00174

Cross-references:
CAS: 352-21-6
PubChem: 6453
ChEBI: 11955 16080
J-GLOBAL: J5.691J
